fer1l6 (ZFIN:ZDB-GENE-070912-312)
GO-CAM causal activity model. Organism: Danio rerio.

Annotated activities:
- fer1l6 acts causally upstream of or within skeletal muscle tissue development [mutant phenotype: PMID 30516436]
- fer1l6 acts causally upstream of or within cardiac muscle tissue development [mutant phenotype: PMID 30516436]